SynGO synapse annotation of Slc6a6
GO-CAM causal activity model. Organism: Mus musculus.
Rationale: The taurine transporter transports taurine into neurons. Taurine transporter (TAUT) KO mice exhibit a strong reduction in the taurine concentration in different brain regions (Table 2). Taurine levels were determined from microdissected, homogenized tissue samples using an amino acid analyser.. Experimental description: Genotyped 6- to 11-week-old TAUT KO (n= 11) and wild-type (WT, n= 10) mice...
Gene products: Slc6a6

Annotated activities:
1. activity of Slc6a6 [knockout, transport assay: PMID 12824447]
   part of: transport (occurs in synapse) [PMID 12824447]

2. activity of Slc6a6 [knockout, transport assay: PMID 12824447]
   part of: transport (occurs in synapse (occurs in GABA-ergic synapse (part of hippocampal formation))) [PMID 12824447]